MNXR162612: Conversion of lactone to open acid form of rosuvastatin

Reaction: 2 H(+) (MNXM1) + Rosuvastatin (MNXM744873) = Rosuvastatin-5S-lactone (MNXM744875) + 2 H2O (WATER)
Mass and charge balanced.
Compounds:
- H(+) (MNXM1; mnx:PROTON), H, charge 1, SMILES [H+]
- Rosuvastatin (MNXM744873; biggM:rsv), C44H54CaF2N6O12S2, charge 0, SMILES CC(C)C1=C(/C=C/C(O)CC(O)CC(=O)[O-])C(C2=CC=C(F)C=C2)=NC(N(C)S(C)(=O)=O)=N1.CC(C)C1=C(/C=C/C(O)CC(O)CC(=O)[O-])C(C2=CC=C(F)C=C2)=NC(N(C)S(C)(=O)=O)=N1.[Ca+2]
- Rosuvastatin-5S-lactone (MNXM744875; biggM:rsvlac), C44H52CaF2N6O10S2, charge 2, SMILES CC(C)C1=C(/C=C/C2CC(O)CC(=O)O2)C(C2=CC=C(F)C=C2)=NC(N(C)S(C)(=O)=O)=N1.CC(C)C1=C(/C=C/C2CC(O)CC(=O)O2)C(C2=CC=C(F)C=C2)=NC(N(C)S(C)(=O)=O)=N1.[Ca+2]
- H2O (WATER; mnx:WATER), H2O, charge 0, SMILES [H]O[H]

The same reaction in each source database:
- BiGG RSVSPONhc (Conversion of lactone to open acid form of rosuvastatin): 2 H+ + Rosuvastatin = 2 H2O H2O + Rosuvastatin-5S-lactone
